Reaction: (R)-carnitine (MNXM1105737) [side 1] + Na(+) (MNXM27) [side 1] = (R)-carnitine (MNXM1105737) [side 2] + Na(+) (MNXM27) [side 2]
Mass and charge balanced. Transport between compartments.
Compounds:
- (R)-carnitine (MNXM1105737; chebi:16347), C7H15NO3, charge 0, SMILES C[N+](C)(C)C[C@H](O)CC(=O)[O-]
- Na(+) (MNXM27; chebi:29101), Na, charge 1, SMILES [Na+]

The same reaction in each source database:
- BiGG: L-Carnitine [cytosol] + Sodium [cytosol] = L-Carnitine [extracellular] + Sodium [extracellular]
- Rhea: (R)-carnitine(out) + Na(+)(out) = (R)-carnitine(in) + Na(+)(in)

Names: L-carnitine inward transport by Na+ symport

Source identifiers: BiGG CRNtuNa, Rhea 72091
MetaNetX MNXR96911
